Long Non-Coding RNAs in Epithelial-Mesenchymal Transition-Related Signaling Pathways in Prostate Cancer
The Role of Long Non-Coding RNAs in Epithelial-Mesenchymal Transition-Related Signaling Pathways in Prostate Cancer. Dexin Shen, et al. Front Mol Biosci. 2022;9:939070. PMC9339612, F4

The competing integration of the binding site between lncRNAs with specific regulators to promote the stability of key signaling effectors. (1) LncRNA HOTAIR interfered the degradation of AR by MDM2 and promote the AR signaling pathway; (2) LncRNA PCAT1 activate NF-κB signaling pathway via abolishing the inhibitory effect of PHLPP on IKKα.

Text mining of the figure suggests these Homo sapiens genes: HOTAIR, AR, MDM2, PCAT1
